# Rubulavirus fusion glycoprotein F0
KEGG ortholog K24549
Symbol: F
